entacapone
Rattus norvegicus, Comparative Toxicogenomics Database, MeSH C071192

Entacapone binds to protein:
- Acox3, Acsl1, Adprhl1, Auh, Cltc, Comt, Echs1, GDH, Hbb-b1, Hsd17b13, Hsd17b4, Pc, Sult2a1, Sult2a6 (PMID 19783845)

Entacapone results in decreased activity of protein:
- Comt (PMID 19783845)
